Akap6 (MGI:MGI:3050566)
Organism: Mus musculus
Type: Gene Ontology causal activity model

Annotated activities:
- Akap6 has adenylate cyclase binding; input Adcy5; occurs in heart [physical interaction: PMID 19574217]
- Akap6 has protein binding; input Pdpk1; occurs in brain [physical interaction: PMID 16337591]
- Akap6 has protein kinase A binding [sequence orthology: GO_REF:0000008]
Other statements:
- Akap6 (located in nuclear envelope) [sequence orthology: GO_REF:0000008]
- Akap6 (located in nuclear membrane (part of parotid gland; part of acinar cell)) [direct assay: PMID 20164376]
- Akap6 (located in sarcoplasmic reticulum) [sequence orthology: GO_REF:0000008]